The Phosphoinositide-interacting Protein (PIRT) Family (TC 8.A.64)

Transporter Classification Database family. Class 8: Accessory Factors Involved in Transport; subclass 8.A: Auxiliary transport proteins.

PIRT is considered to be a regulatory subunit of various transient recptor potential (TRP) channels. For example, TRPV1, a molecular sensor of noxious heat and capsaicin, is positively regulated by PIRT and phosphatidylinositol 4,5-bisphosphate (PIP2) as well as other phosphoinositides, but not phosphatidylinositol (PI). PIRT and PIP2 also synergistically enhance TRPM8 channel activity by increasing the single channel conductance (Tang et al. 2015). TRPM8, PIRT, and PIP2 form a regulatory complex, and PIRT modulation of TRPM8 activity arises, at least in part, by regulating local concentrations of PIP2 accessible to TRPM8 (Sisco et al. 2019). Moreover, PIRT is an endogenous regulator of the ATP-activated P2X3 channel (TC# 1.A.7.1.6) in bladder cells (Gao et al. 2015). Calmodulin binds to the PIRT C-terminal alpha-helix, and a cholesterol-recognition amino acid consensus (CRAC) domain in the outer leaflet of the first transmembrane helix of PIRT binds to a number of cholesterol-derivatives including cholecalciferol and oxytocin, which explains the role of PIRT in regulating a variety of ion channels (Sisco et al. 2020).